Curated chemical-gene interactions, Comparative Toxicogenomics Database
Organism: Homo sapiens

The compound results in increased phosphorylation of protein:
- MAPK1, MAPK3, MLKL (PMID 38852899)

The compound results in increased expression of mRNA:
- OGG1, PARP1, XRCC1 (PMID 38852899)

The compound results in increased expression of protein:
- BAX (PMID 38852899)

The compound results in decreased expression of protein:
- BCL2 (PMID 38852899)

The compound results in increased cleavage of protein:
- CASP3 (PMID 38852899)

Interactions in context:
- the compound results in increased expression of and results in increased cleavage of PARP1 protein (PMID 38852899)

Effects on cell and tissue processes:
- the compound results in increased apoptotic chromosome condensation, in Leukocytes, Mononuclear (PMID 38852899)
- the compound results in increased apoptotic DNA fragmentation, in Leukocytes, Mononuclear (PMID 38852899)
- the compound results in decreased cellular metabolic process, in Leukocytes, Mononuclear (PMID 38852899)
- [necrostatin-1 co-treated with benzyloxycarbonylvalyl-alanyl-aspartyl fluoromethyl ketone] inhibits the reaction [the compound results in decreased cellular metabolic process], in Leukocytes, Mononuclear (PMID 38852899)
- the compound results in increased detection of oxidative stress, in Leukocytes, Mononuclear (PMID 38852899)
- [the compound results in increased detection of oxidative stress] which results in increased lipid oxidation, in Leukocytes, Mononuclear (PMID 38852899)
- the compound results in increased DNA catabolic process, endonucleolytic, in Leukocytes, Mononuclear (PMID 38852899)
- the compound affects DNA modification, in Leukocytes, Mononuclear (PMID 38852899)
- [the compound affects DNA modification] which results in decreased abundance of 8-Hydroxy-2'-Deoxyguanosine, in Leukocytes, Mononuclear (PMID 38852899)
- the compound affects regulation of mitochondrial membrane potential, in Leukocytes, Mononuclear, Mitochondria (PMID 38852899)

Compound: gentiopicroside (MeSH C012997)
